Phenylacetylglycine
KEGG compound C05598

Properties
  Formula: C10H11NO3
  Exact mass: 193.0739
  Mol weight: 193.20

Reactions
  Phenylacetyl-CoA + Glycine <=> Phenylacetylglycine + CoA (R05841, EC 2.3.1.192)

Pathways
  Phenylalanine metabolism (map00360)

Cross-references
  CAS: 500-98-1
  PubChem: 7922
  ChEBI: 27480
  NIKKAJI: J11.682C
